Oxidized alkyl phospholipids stimulate sodium transport in proximal tubules via a nongenomic PPARGamma-dependent pathway
Oxidized alkyl phospholipids stimulate sodium transport in proximal tubules via a nongenomic PPARγ-dependent pathway. Tomohito Mizuno, et al. J Biol Chem. 2022 Mar;298(3):101681. PMC8892145, F7

Schematic representation of the effect of 1-O-hexadecyl-2-azelaoyl-sn-glycero-3-phosphocholine (azPC) on sodium transport in proximal tubules (PTs). azPC activates basolateral Na+/HCO3− cotransporter 1 (NBCe1) and luminal Na+/H+ exchanger 3 (NHE3) through the peroxisome proliferator–activated receptor gamma (PPARγ)/mitogen-activated protein/extracellular signal–regulated kinase kinase (MEK)/extracellular signal–regulated kinase (ERK) signaling pathway, leading to the stimulation of sodium transport in PTs.
